STEAP3 (STEAP family member 3)
Signalling relations curated in SPIKE. Organism: Homo sapiens.

- Upstream: TP53 activates (+) STEAP3 by transcription regulation. Automated transfer [Riley 2008, PMID 18431400]
- Upstream: MYC activates (+) STEAP3 by transcription regulation. MYC putative target genes [Zeller 2006, PMID 17093053]